# Dihydrozeatin riboside
KEGG compound C16447

## Properties
- Formula: C15H23N5O5
- Exact mass: 353.1699
- Mol weight: 353.37

## Reactions
- trans-Zeatin riboside <=> Dihydrozeatin riboside (R08067)
- Dihydrozeatin riboside monophosphate + H2O <=> Dihydrozeatin riboside + Orthophosphate (R08071)
- Dihydrozeatin riboside + H2O <=> Dihydrozeatin + D-Ribose (R08074)

## Pathways
- Zeatin biosynthesis (map00908)
- Biosynthesis of secondary metabolites (map01110)

## Cross-references
- PubChem: 47205743
- ChEBI: 80498
- J-GLOBAL: J120.779B
